Mfsd6: innate immunity interactions
Curated in InnateDB. Organism: Mus musculus.

Mfsd6 interacts with Tal1 (physical association; Mfsd6 dna). chromatin immunoprecipitation assay, hematopoietic progenitor cell, hematopoietic cell line, PMID 19346495